repressor LexA
EC 3.4.21.88
Class: Hydrolases > Acting on peptide bonds (peptidases) > Serine endopeptidases
Also called: LexA repressor

[Reaction]
- Hydrolysis of Ala84!Gly bond in repressor LexA

[Comment]
- RecA protein and single-stranded DNA are required for activity, which is attributed to a Ser/Lys dyad [2]. The LexA protein represses the SOS regulon, which regulates the genes involved in DNA repair. In the presence of single-stranded DNA, the RecA protein interacts with repressor LexA, causing it to undergo an autocatalytic cleavage which disrupts the DNA-binding part of the repressor, and inactivates it. The consequent derepression of the SOS regulon leads to DNA repair. This peptidase activity of LexA was previously attributed to the RecA protein. Type example of peptidase family S24

[Orthologs]
- repressor LexA (lexA, K01356): E. coli lexA

[History]
- EC 3.4.21.88 created 1995

[References]
- Horii T et al. Nucleotide sequence of the lexA gene of E. coli. Cell 23:689-97 (1981) PMID:7013987
- Slilaty SN and Little JW. Lysine-156 and serine-119 are required for LexA repressor cleavage: a possible mechanism. Proc Natl Acad Sci U S A 84:3987-91 (1987) PMID:3108885
- Kim B and Little JW. LexA and lambda Cl repressors as enzymes: specific cleavage in an intermolecular reaction. Cell 73:1165-73 (1993) PMID:8513500
- Little JW et al. Cleavage of LexA repressor. Methods Enzymol 244:266-84 (1994) PMID:7845214
